Glycine biosynthesis in Bartonella tribocorum (strain DSM 28219 / CCUG 45778 / CIP 105476 / IBS 506)

Class: Amino-acid biosynthesis

Sub-pathway: glycine from L-serine
Step 1 of 1: Serine hydroxymethyltransferase, gene glyA (BT_1318), UniProt A9IVC5, EC 2.1.2.1
  (6R)-5,10-methylene-5,6,7,8-tetrahydrofolate + glycine + H2O = (6S)-5,6,7,8-tetrahydrofolate + L-serine [RHEA:15481]
  Cofactors: pyridoxal 5'-phosphate
  Location: Cytoplasm
  Function: Catalyzes the reversible interconversion of serine and glycine with tetrahydrofolate (THF) serving as the one-carbon carrier. This reaction serves as the major source of one-carbon groups required for the biosynthesis of purines, thymidylate, methionine, and other important biomolecules. Also exhibits THF-independent aldolase activity toward beta-hydroxyamino acids, producing glycine and aldehydes, via a retro-aldol mechanism.
  Evidence for the pathway: by sequence model
